Evaluation of the Unfolded Protein Response: PI 3-Kinase Regulatory Subunits as Regulators of the IRE1A Pathway
Evaluation of the Unfolded Protein Response: PI 3-Kinase Regulatory Subunits as Regulators of the IRE1α Pathway. Jonathon N. Winnay, et al. Methods Enzymol. ;490:147-158. PMC4371597, Figure 1

The pathway consists of three proximal sensors: PERK, IRE1α and ATF6α. Their coordinated response serves to restore ER folding capacity by inhibiting protein translation (PERK) and orchestrates a transcriptional response that ultimately increases protein-folding capacity (IRE1α & ATF6α). BiP negatively regulates these pathways by binding to the luminal domains to prevent activation. The induction of ER stress and accumulation of misfolded proteins in the ER lumen causes the release of BiP from PERK, IRE1α and ATF6α, leading to their subsequent activation. PERK dimerization leads to trans-phosphorylation and activation, resulting in the phosphorylation of eIF2α and a global decrease in the rate of protein translation. However, some mRNAs, such as ATF4 mRNA, are translated under these conditions, possibly by the presence of open reading frames within the 5′ untranslated region. BiP release from IRE1α permits dimerization and activation of its kinase and RNase activities to permit XBP-1 mRNA splicing, creating a translational frame-shift to produce a transcriptionally competent transcription factor (XBP-1s) that traffics to the nuclease in an p85α/β-dependent fashion. Lastly, the release of BiP from ATF6α leads to the translocation of ATF6α to the Golgi where it undergoes sequential cleavage by S1P and S2P proteases. The resultant transcription factor transits to the nuclease where it activates UPR target genes.

Candidate Homo sapiens genes, from OCR of the figure and alias matching: ATF6, EIF2A, ATF4
